Pathway figure: Regulation of antioxidant and detoxifying genes by the NRF2-Keap1 pathway
Paper: Effect of Redox Modulating NRF2 Activators on Chronic Kidney Disease. Bo-hyun Choi, et al. Molecules. 2014 Aug;19(8):12727-12759. PMC6271622, F1
Text mining of the figure suggests these Homo sapiens genes: CUL3, SFN, KEAP1

Caption: Regulation of antioxidant and detoxifying genes by the NRF2-Keap1 pathway. Under normal conditions, NRF2 is continuously degraded by the KEAP1-Cul3-proteasome axis. When Cys residues of KEAP1 protein are modified by sulfhydryl reactive chemicals, conformational KEAP1 changes lead to NRF2 liberation and transcriptional activation of an array of ARE-bearing genes, encoding detoxifying enzymes, ROS scavenging enzymes, thiol molecules, and their generating enzymes.
